PPP2R5A (Homo sapiens): relations recorded in INOH
These relations were computed from reaction records, so a cited paper may support only one of the underlying steps. Where INOH names a whole class, such as kinases, every member is listed, tested or not.

PPP2R5A changes the state of ARAF [PMID 8637718, 11325826, 11494123, 11756411, 12932319, 14530258 and 21 more]; BRAF [PMID 8637718, 11325826, 11494123, 11756411, 12932319, 14530258 and 21 more]; RAF1 [PMID 8637718, 11325826, 11494123, 11756411, 12932319, 14530258 and 21 more].
PPP2R5A controls phosphorylation of ARAF [PMID 8637718, 11325826, 11494123, 11756411, 12932319, 14530258 and 20 more]; BRAF [PMID 8637718, 11325826, 11494123, 11756411, 12932319, 14530258 and 20 more]; RAF1 [PMID 8637718, 11325826, 11494123, 11756411, 12932319, 14530258 and 21 more].